Glycolysis / Gluconeogenesis in Escherichia coli C
Subsystem of iEC1344_C, a genome-scale metabolic model of Escherichia coli C. It holds 22 reactions and 33 genes.
The model file names no subsystems; reactions are grouped by the subsystem or pathway that their identifiers have in BiGG, VMH, KEGG or MetaCyc, so a group may be only a fragment of its pathway.

1. Enolase (ENO), EC 4.2.1.11
   D-Glycerate 2-phosphate <=> H2O + Phosphoenolpyruvate  (cytosol)
   Genes: Eno [locus_2682]
   Rhea 10166, 10165; KEGG R00658; MetaNetX MNXR97932

2. Pyruvate kinase (PYK), EC 2.7.1.40
   ADP + H+ + Phosphoenolpyruvate => ATP + Pyruvate  (cytosol)
   Genes: PykA [locus_2490] or PykF [locus_1961]
   Rhea 18160, 18159; KEGG R00200; MetaNetX MNXR103371

3. Pyruvate dehydrogenase (PDH), EC 1.8.1.4, 1.2.1.51, 1.2.4.1, 2.3.1.12
   CoA + NAD+ + Pyruvate => Acetyl-CoA + CO2 + NADH  (cytosol)
   Genes: AceE [locus_668] and AceF [locus_669] and Lpd [locus_670]
   Rhea 28043, 28045; KEGG R00209; MetaNetX MNXR102425

4. Phosphoenolpyruvate synthase (PPS), EC 2.7.9.2
   ATP + H2O + Pyruvate => AMP + 2 H+ + Phosphoenolpyruvate + Phosphate  (cytosol)
   Genes: PpsA [locus_2650]
   Rhea 11364, 11367; KEGG R00199; MetaNetX MNXR103140

5. Glucose-1-phosphatase (G1PPpp), EC 3.1.3.10
   D-Glucose 1-phosphate + H2O => D-Glucose + Phosphate  (periplasm)
   Genes: Agp [locus_347]
   Rhea 19933, 19936; KEGG R00304; MetaNetX MNXR99844

6. Phosphoglycerate mutase (PGM), EC 5.4.2.1, 5.4.2.11, 5.4.2.12
   D-Glycerate 2-phosphate <=> 3-Phospho-D-glycerate  (cytosol)
   Genes: GpmM [locus_923] or YtjC [locus_2972] or GpmA [locus_52]
   Rhea 15902, 15903; KEGG R01518; MetaNetX MNXR102547

7. Phosphoglycerate kinase (PGK), EC 2.7.2.3
   3-Phospho-D-glycerate + ATP <=> 3-Phospho-D-glyceroyl phosphate + ADP  (cytosol)
   Genes: Pgk [locus_1781]
   Rhea 14801, 14804; KEGG R01512; MetaNetX MNXR102538

8. Glyceraldehyde-3-phosphate dehydrogenase (GAPD), EC 1.2.1.12, 1.2.1.59
   Glyceraldehyde 3-phosphate + NAD+ + Phosphate <=> 3-Phospho-D-glyceroyl phosphate + H+ + NADH  (cytosol)
   Genes: GapA [locus_2571]
   Rhea 10303, 10300; KEGG R01061; MetaNetX MNXR100040

9. Fructose 6-phosphate aldolase (F6PA), EC 4.1.2
   D-Fructose 6-phosphate <=> Dihydroxyacetone + Glyceraldehyde 3-phosphate  (cytosol)
   Genes: FsaA [locus_136] or FsaB [locus_2081]
   Rhea 28002, 28003; MetaNetX MNXR99075

10. Fructose-bisphosphate aldolase (FBA), EC 4.1.2.13
   D-Fructose 1,6-bisphosphate <=> Dihydroxyacetone phosphate + Glyceraldehyde 3-phosphate  (cytosol)
   Genes: FbaB [locus_2190] or YdjI [locus_2577] or FbaA [locus_1782]
   Rhea 14729, 14732; KEGG R01068; MetaNetX MNXR99459

11. Triose-phosphate isomerase (TPI), EC 5.3.1.1
   Dihydroxyacetone phosphate <=> Glyceraldehyde 3-phosphate  (cytosol)
   Genes: TpiA [locus_2050]
   Rhea 18587, 18588; KEGG R01015; MetaNetX MNXR104918

12. Fructose-bisphosphatase (FBP), EC 3.1.3.11
   D-Fructose 1,6-bisphosphate + H2O => D-Fructose 6-phosphate + Phosphate  (cytosol)
   Genes: GlpX [locus_2056] or Fbp [locus_528] or YggF [locus_1777]
   Rhea 11067, 11065; MetaNetX MNXR99465

13. Phosphofructokinase (PFK), EC 2.7.1.11
   ATP + D-Fructose 6-phosphate => ADP + D-Fructose 1,6-bisphosphate + H+  (cytosol)
   Genes: PfkA [locus_2047] or PfkB [locus_2629]
   Rhea 16111, 16109; MetaNetX MNXR102507

14. Glucose-6-phosphate isomerase (PGI), EC 5.3.1.9
   D-Glucose 6-phosphate <=> D-Fructose 6-phosphate  (cytosol)
   Genes: Pgi [locus_3977]
   MetaNetX MNXR102535

15. 1,4-alpha-glucan branching enzyme (glycogen -> bglycogen) (GLBRAN2), EC 2.4.1.18
   Glycogen => Branching glycogen  (cytosol)
   Genes: GlgB [locus_2381]
   MetaNetX MNXR100155

16. Glycogen phosphorylase (GLCP2), EC 2.4.1.1
   Branching glycogen + Phosphate => D-Glucose 1-phosphate  (cytosol)
   Genes: MalP [locus_2365] or GlgP [locus_2377]
   MetaNetX MNXR100215

17. Glucose-1-phosphate adenylyltransferase (GLGC), EC 2.7.7.27
   ATP + D-Glucose 1-phosphate + H+ => ADPglucose + Diphosphate  (cytosol)
   Genes: GlgC [locus_2379]
   Rhea 12122, 12121; KEGG R00948; MetaNetX MNXR100243

18. Glycogen synthase (ADPGlc) (GLCS1), EC 2.4.1.21
   ADPglucose => ADP + Glycogen + H+  (cytosol)
   Genes: GlgA [locus_2378]
   MetaNetX MNXR100223

19. Glycogen phosphorylase (GLCP)
   Glycogen + Phosphate => D-Glucose 1-phosphate  (cytosol)
   Genes: GlgP [locus_2377] or MalP [locus_2365]
   MetaNetX MNXR100214

20. Glycogen debranching enzyme (bglycogen -> glycogen) (GLDBRAN2), EC 2.4.1.18
   Branching glycogen => Glycogen  (cytosol)
   Genes: GlgX [locus_2380]
   MetaNetX MNXR100155

21. Glucose-6-phosphate phosphatase (G6PP), EC 3.1.3.9, 3.1.3.58
   D-Glucose 6-phosphate + H2O => D-Glucose + Phosphate  (cytosol)
   Genes: YbiV [locus_133]
   Rhea 16691, 16689; KEGG R00303; MetaNetX MNXR99912

22. Hexokinase (D-glucose:ATP) (HEX1), EC 2.7.1.1, 2.7.1.2
   ATP + D-Glucose => ADP + D-Glucose 6-phosphate + H+  (cytosol)
   Genes: Glk [locus_1525]
   Rhea 17827, 17828; KEGG R00299; MetaNetX MNXR100612